Insulin/IGF-1 signaling pathway in vector arthropods
The effects of ingested mammalian blood factors on vector arthropod immunity and physiology. Nazzy Pakpour, et al. Microbes Infect. ;15(3):243-254. PMC3602389, F1

Model of insulin/IGF-1 signaling pathway in vector arthropods. Solid lines indicate proven direct interactions between proteins, and dashed lines indicate indirect interactions that may involve other signaling proteins.
